Reaction: reduced [NADPH--hemoprotein reductase] + alpha-humulene + O2 = oxidized [NADPH--hemoprotein reductase] + 10-hydroxy-alpha-humulene + H2O
Not balanced or not checked.
Compounds:
- reduced [NADPH--hemoprotein reductase] (MNXM1090405; rheaG:11964)
- alpha-humulene (MNXM1364207; chebi:5768), C15H24, charge 0, SMILES C/C1=C\CC/C(C)=C/CC(C)(C)/C=C/C1
- O2 (MNXM735438; chebi:15379), O2, charge 0, SMILES O=O
- oxidized [NADPH--hemoprotein reductase] (MNXM1090406; rheaG:11965)
- 10-hydroxy-alpha-humulene (MNXM2906; chebi:63893), C15H24O, charge 0, SMILES C/C1=C\CC(C)(C)/C=C/C(O)/C(C)=C/CC1
- H2O (WATER; mnx:WATER), H2O, charge 0, SMILES [H]O[H]

The same reaction in each source database:
- Rhea: alpha-humulene + reduced [NADPH--hemoprotein reductase] + O2 = 10-hydroxy-alpha-humulene + oxidized [NADPH--hemoprotein reductase] + H2O + H(+)

Names: alpha-humulene 10-hydroxylase
EC numbers: 1.14.14.113 (alpha-humulene 10-hydroxylase)
Source identifiers: Rhea 32491
MetaNetX MNXR166773
